alpha-ketoglutarate exchange in an organism that the file does not name
Subsystem of OptFlux repository model iAK692, a genome-scale metabolic model of an organism that the file does not name. It holds 2 reactions.

- alpha-ketoglutarate [cytosol] ⇌ alpha-ketoglutarate [extra_organism]. Alphaketotex, no gene assigned. Closed in the default model.
Boundary reactions, extra_organism, closed by default: alpha-ketoglutarate.